MNXR175318: arylsulfotransferase

Reaction: adenosine 3',5'-bisphosphate + an aryl sulfate = 3'-phosphoadenylyl sulfate + Aryl-Alcohol
Not balanced or not checked.
EC numbers: 2.8.2.1 (aryl sulfotransferase)

The same reaction in each source database:
- ModelSEED rxn19194 (arylsulfotransferase; 1-naphthol phenol sulfotransferase; 2-naphtholsulfotransferase; 3'-phosphoadenylyl-sulfate:phenol sulfotransferase; 4-nitrocatechol sulfokinase; ARYL-SULFOTRANSFERASE-RXN.c; PST; aryl sulfotransferase; dopamine sulfotransferase; p-nitrophenol sulfotransferase; phenol sulfokinase; phenol sulfotransferase; ritodrine sulfotransferase; sulfokinase): 3-phosphoadenylylsulfate + Aryl-Alcohol = Adenosine 3-5-bisphosphate + Aryl-sulfates
